Organism: Rhizobium etli (strain CIAT 652)

Sub-pathway: CO(2) and NH(3) from urea (urease route)
Step 1 of 1: Urease subunit gamma, gene ureA (RHECIAT_CH0003553), UniProt B3PXB8, EC 3.5.1.5
  urea + 2 H2O + H(+) = hydrogencarbonate + 2 NH4(+) [RHEA:20557]
  Location: Cytoplasm
  Evidence for the pathway: by sequence model
Step 1 of 1: Urease subunit beta, gene ureB (RHECIAT_CH0003551), UniProt B3PXB6, EC 3.5.1.5
  urea + 2 H2O + H(+) = hydrogencarbonate + 2 NH4(+) [RHEA:20557]
  Location: Cytoplasm
  Evidence for the pathway: by sequence model
Step 1 of 1: Urease subunit alpha, gene ureC (RHECIAT_CH0003548), UniProt B3PXB3, EC 3.5.1.5
  urea + 2 H2O + H(+) = hydrogencarbonate + 2 NH4(+) [RHEA:20557]
  Cofactors: Ni cation
  Location: Cytoplasm
  Evidence for the pathway: by sequence model

Pathway: urea degradation (nitrogen metabolism) in Rhizobium etli (strain CIAT 652).
